MNXR100209: D gluconate transport via proton symport

Reaction: PMF [side 1] + D-gluconate [side 1] = PMF [side 2] + D-gluconate [side 2]
Mass and charge balanced. Transport between compartments.
Compounds:
- PMF (MNXM01; mnx:PMF), H, charge 1, SMILES [H+]
- D-gluconate (MNXM341; chebi:18391), C6H11O7, charge -1, SMILES O=C([O-])[C@H](O)[C@@H](O)[C@H](O)[C@H](O)CO

The same reaction in each source database:
- BiGG GLCNt2ir (D gluconate transport via proton symport): H+ [cytosol] + D Gluconate C6H11O7 [cytosol] = H+ [extracellular] + D Gluconate C6H11O7 [extracellular]
- BiGG GLCNt2r (D-gluconate transport via proton symport, reversible): D-Gluconate [cytosol] + H+ [cytosol] = D-Gluconate [extracellular] + H+ [extracellular]
- BiGG GLCNt2rpp (D-gluconate transport via proton symport, reversible (periplasm)): D-Gluconate [cytosol] + H+ [cytosol] = D-Gluconate [periplasm] + H+ [periplasm]
- MetaCyc TRANS-RXN0-209 (D-gluconate:proton symport): H+ [outside] + D-gluconate [outside] <=> H+ [inside] + D-gluconate [inside]
- Rhea 28831: D-gluconate(in) + H(+)(in) = D-gluconate(out) + H(+)(out)
- ModelSEED rxn05571 (D-gluconate transport via proton symport, reversible; D-gluconate transport via proton symport; D-gluconate:proton symport; GLCNt2r; TRANS-RXN0-209.cp): H+ [outside] + GLCN [outside] = H+ [inside] + GLCN [inside]
- ModelSEED rxn08609 (TRANS-RXN0-209.cp; D-gluconate transport via proton symport; D-gluconate transport via proton symport, reversible; D-gluconate:proton symport): H+ [outside] + GLCN [outside] = H+ [inside] + GLCN [inside]
- VMH GLCNt2r: h [extracellular] + D-gluconate [extracellular] => h [cytosol] + D-gluconate [cytosol]
- VMH GLCNt2rpp: h [periplasm] + D-gluconate [periplasm] => h [cytosol] + D-gluconate [cytosol]
